Organism: Pseudomonas aeruginosa PAO1
Location: Cytoplasmic
General function: regulation of transcription, DNA-templated
Specific function: sequence-specific DNA binding transcription factor activity

Protein: probable transcriptional regulator (PA1520)